EC 1.13.99.1: inositol oxygenase

Other names: meso-inositol oxygenase; MOO; myo-inositol oxygenase
Class: Oxidoreductases (EC 1.-.-.-) > Acting on single donors with incorporation of molecular oxygen (oxygenases). The oxygen incorporated need not be derived from O2 (EC 1.13.-.-) > Miscellaneous (EC 1.13.99.-)
Reaction catalysed:
- myo-inositol + O2 = D-glucuronate + H2O + H(+)
Rhea reactions: myo-inositol + O2 = D-glucuronate + H2O + H(+) (RHEA:23696)
Comments:
- Formerly EC 1.13.1.11 and EC 1.99.2.6.
Cofactors recorded on its proteins: Fe cation (13)
Pathways recorded on its proteins:
- Polyol metabolism; myo-inositol degradation into D-glucuronate; D-glucuronate from myo-inositol (13)

Swiss-Prot proteins (13 in 10 organisms):
- Arabidopsis thaliana (Mouse-ear cress): MIOX1 (Q8L799), MIOX2 (O82200), MIOX4 (Q8H1S0), MIOX5 (Q9FJU4)
- Bos taurus (Bovine): MIOX (A7MBE4)
- Danio rerio (Zebrafish) (Brachydanio rerio): miox (Q4V8T0)
- Dictyostelium discoideum (Social amoeba): miox (Q54GH4)
- Homo sapiens (Human): MIOX (Q9UGB7)
- Mus musculus (Mouse): Miox (Q9QXN5)
- Oryza sativa subsp. japonica (Rice): Os06g0561000 (Q5Z8T3)
- Pongo abelii (Sumatran orangutan) (Pongo pygmaeus abelii): MIOX (Q5REY9)
- Rattus norvegicus (Rat): Miox (Q9QXN4)
- Sus scrofa (Pig): MIOX (Q8WN98)
